Pathway figure: Translational paradigm of nanobiomaterials: Biological chemistry to modern applications
Paper: The translational paradigm of nanobiomaterials: Biological chemistry to modern applications. Adrija Sinha, et al. Mater Today Bio. 2022 Dec 15;17:100463. PMC9615318, F6

Caption: (a) Boron Nitride hollow nanospheres (BNS) initiate apoptosis and necrosis by the Caspase-3/7 pathway (Shown above in (a)) and Lactate dehydrogenase (LDH) release, respectively. (b) Biodegradable boron nitride nanoparticles lead to cancer cell death. The use of the thermal neutron approach leads to DNA, mitochondria, and cell organelle damage. (c)Iron-based nanoparticles cause tumor cell death by converting H2O2 to OH. Free radicals in Fenton chemical process. The release of excessive free radicals leads to DNA and mitochondrial damage. {Concept generated from Refs. [,]}.
